Competing endogenous RNAs (ceRNAs) and the signaling pathways involved in lung cancer cell invasion and migration
Competing endogenous RNAs in lung cancer. Meilian Zhao, et al. Cancer Biol Med. 2021 Feb 15;18(1):1-20. PMC7877185, F3

Competing endogenous RNAs (ceRNAs) and the signaling pathways involved in lung cancer cell invasion and migration. The epithelial-mesenchymal transition (EMT) is important in the behavior of cells during cancer progression, which confers tumor cells with migratory and invasive properties. The TGF-β pathway plays a central role in inducing the EMT in all types of tumors. TGFβs specifically bind to complexes of TGF-βR1, TGF-βR2, and TGF-βR3, leading to the phosphorylation of SMAD2 and SMAD3, which then forms complexes with SMAD4. AEG-1, XIST, LIN28B, linc00673, circPTK2, SNHG1, and cESRP1 as ceRNAs affect the signaling/Smad-induced EMT. In addition to Smad-dependent pathways in TGF-β family signaling, the TGF-β also induces the non-Smad TGF-β signaling pathways, such as PI3K/Akt/GSK3β, MEK-ERK, and MAPK pathways. Smad-dependent pathways are involved in TGF-β family signaling. FOXO1, TP73-AS1, LINC00702, DANCR, and circ0074027 act as ceRNAs to participate in non-Smad TGF-β signaling pathways in the invasion and metastasis of lung cancer.

Automatic matches of the figure's words to Homo sapiens gene names (unchecked): XIST, ZEB2, FOXO1, MIR367, HMGA2, LINC00673, SNHG1, ZEB1, VEGFA, EGF, LINC00173, EZH2, EGFR, TGFBR1, TGFBR2, TGFBR3, MYEOV, RUNX2, SMAD2, SMAD3, MADD, BRD4, PTEN, SMAD4, GSKIP, DANCR, MTOR, ADAM15, NDRG1, GSK3B, CTNNB1, SMS, SLC12A5, ZFHX4, MIR147A, CDH1, CDH2, MMP2, MMP7, MMP9, MMP11
